# Gpha2
Organism: Mus musculus
Protein name: Glycoprotein hormone alpha-2

Receptors in cell-cell communication lists:
1. Tshr (Thyrotropin receptor): listed by Baccin 2020, Cain 2020, ConnectomeDB2025, LIANA mouse consensus, NicheNet v1, OmniPath ligrecextra, Skelly 2018; inferred from the human pair; stimulation; secreted ligand; curators' verdict: not expressed; PMID 12045258
2. Epha6 (Ephrin type-A receptor 6): listed by LIANA mouse consensus, NicheNet v1; predicted
3. Adgrv1 (Adhesion G protein-coupled receptor V1): listed by NicheNet v1; predicted
4. Fat1: listed by NicheNet v1; predicted
5. Gpr1: listed by NicheNet v1; predicted
6. Inpp5k (Inositol polyphosphate 5-phosphatase K): listed by NicheNet v1; predicted
7. Plxna2 (Plexin-A2): listed by NicheNet v1; predicted